Chinese cnidium rhizome
KEGG drug D09211

Properties:
  Source: Ligusticum chuanxiong hort.

Efficacy:
  Analeptic, Blood replenishment

Classification:
  Risk category of Japanese OTC drugs > Second-class OTC drugs > Crude drugs > Chinese cnidium rhizome
  Risk category of Japanese OTC drugs > Third-class OTC drugs > Crude drugs > Chinese cnidium rhizome
  Risk category of Japanese OTC drugs > Third-class OTC drugs > Crude drugs > Cnidium rhizome
  Crude drugs > Dicot plants: asterids > Apiaceae (carrot family)

Comment:
  Apiaceae (carrot family) Szechwan lovage rhizome

Cross-references:
  PubChem: 96025891
